L-valine biosynthesis in Campylobacter fetus subsp. fetus (strain 82-40)

Class: Amino-acid biosynthesis

Sub-pathway: L-valine from pyruvate
Step 2 of 4: Ketol-acid reductoisomerase (NADP(+)), gene ilvC (CFF8240_1127), UniProt A0RQ02, EC 1.1.1.86
  (2R)-2,3-dihydroxy-3-methylbutanoate + NADP(+) = (2S)-2-acetolactate + NADPH + H(+) [RHEA:22068]
  (2R,3R)-2,3-dihydroxy-3-methylpentanoate + NADP(+) = (S)-2-ethyl-2-hydroxy-3-oxobutanoate + NADPH + H(+) [RHEA:13493]
  Cofactors: Mg(2+)
  Evidence for the pathway: by sequence model
Step 3 of 4: Dihydroxy-acid dehydratase, gene ilvD (CFF8240_1752), UniProt A0RRN7, EC 4.2.1.9
  (2R)-2,3-dihydroxy-3-methylbutanoate => 3-methyl-2-oxobutanoate + H2O [RHEA:24809]
  (2R,3R)-2,3-dihydroxy-3-methylpentanoate => (S)-3-methyl-2-oxopentanoate + H2O [RHEA:27694]
  Cofactors: [2Fe-2S] cluster, Mg(2+)
  Evidence for the pathway: by sequence model
